Relations of Homo sapiens CXXC4 in Comparative Toxicogenomics Database, through Pathway Commons
Gene-to-gene relations here were derived automatically, often by joining two papers through a shared chemical. They need not mean that one gene acts on the other.

CXXC4 has its expression controlled by NOG [PMID 27188386].
CXXC4 is affected by Glyphosate [PMID 31295307]; Licochalcone B [PMID 33647349]; N(alpha)-methyl-L-tryptophan [PMID 31054353]; O-methyleugenol [PMID 32234424]; aflatoxin B1 [PMID 27153756]; bisphenol A [PMID 36232920]; dimethyl sulfoxide [PMID 24834073]; dorsomorphin [PMID 27188386]; entinostat [PMID 26272509, 27188386]; methylmercury chloride [PMID 23103053, 28001369]; silicon dioxide [PMID 23806026, 25895662]; sunitinib [PMID 31533062]; valproic acid [PMID 19101580, 23179753, 29154799].